MNXR200299: reaction in the MetaNetX namespace

Reaction: S-adenosyl-L-homocysteine (MNXM1102167) + diphosphate (MNXM11) + a [SimA NRPS]-intermediate 4 (MNXM1563117) + 2 H(+) (MNXM1) + AMP (MNXM728294) = S-adenosyl-L-methionine (MNXM1363767) + a [SimA NRPS]-intermediate 3 (MNXM1563116) + L-valine (MNXM199) + ATP (MNXM3)
Mass and charge balanced.
Compounds:
- S-adenosyl-L-homocysteine (MNXM1102167; chebi:57856), C14H20N6O5S, charge 0, SMILES NC1=NC=NC2=C1N=CN2[C@@H]1O[C@H](CSCC[C@H]([NH3+])C(=O)[O-])[C@@H](O)[C@H]1O
- diphosphate (MNXM11; chebi:33019), HO7P2, charge -3, SMILES [H]OP(=O)([O-])OP(=O)([O-])[O-]
- a [SimA NRPS]-intermediate 4 (MNXM1563117; metacycM:SimA-Intermediate-4), C37H68N7O12PS*2, charge 0, SMILES [*]N[C@@H](COP(=O)([O-])OCC(C)(C)[C@@H](O)C(=O)NCCC(=O)NCCSC(=O)[C@H](C(C)C)N(C)C(=O)[C@H](CC(C)C)N(C)C(=O)[C@H](CC(C)C)N(C)C(=O)[C@@H](C)[NH3+])C([*])=O
- H(+) (MNXM1; mnx:PROTON), H, charge 1, SMILES [H+]
- AMP (MNXM728294; chebi:456215), C10H12N5O7P, charge -2, SMILES NC1=NC=NC2=C1N=CN2[C@@H]1O[C@H](COP(=O)([O-])[O-])[C@@H](O)[C@H]1O
- S-adenosyl-L-methionine (MNXM1363767; chebi:59789), C15H23N6O5S, charge 1, SMILES C[S+](CC[C@H]([NH3+])C(=O)[O-])C[C@H]1O[C@@H](N2C=NC3=C2N=CN=C3N)[C@H](O)[C@@H]1O
- a [SimA NRPS]-intermediate 3 (MNXM1563116; metacycM:SimA-Intermediate-3), C31H57N6O11PS*2, charge 0, SMILES [*]N[C@@H](COP(=O)([O-])OCC(C)(C)[C@@H](O)C(=O)NCCC(=O)NCCSC(=O)[C@H](CC(C)C)N(C)C(=O)[C@H](CC(C)C)N(C)C(=O)[C@@H](C)[NH3+])C([*])=O
- L-valine (MNXM199; chebi:57762), C5H11NO2, charge 0, SMILES CC(C)[C@H]([NH3+])C(=O)[O-]
- ATP (MNXM3; chebi:30616), C10H12N5O13P3, charge -4, SMILES NC1=NC=NC2=C1N=CN2[C@@H]1O[C@H](COP(=O)([O-])OP(=O)([O-])OP(=O)([O-])[O-])[C@@H](O)[C@H]1O
EC numbers: 6.2.1

The same reaction in each source database:
- MetaCyc RXN-23798: ATP + L-valine + S-adenosyl-L-methionine + a [SimA NRPS]-intermediate 3 => a [SimA NRPS]-intermediate 4 + AMP + diphosphate + S-adenosyl-L-homocysteine + 2 H+
